Compound: N2'-Acetylgentamicin C1a
KEGG compound C03524

Properties
- Formula: C21H41N5O8
- Exact mass: 491.2955
- Mol weight: 491.58

Reactions
- Acetyl-CoA + Gentamicin C1a <=> CoA + N2'-Acetylgentamicin C1a (R03056, EC 2.3.1.59)

Cross-references
- PubChem: 6332
- ChEBI: 28147
- PDB-CCD: 8MM[PDBj]
- J-GLOBAL: J2.742.957B
